Text mining of the figure suggests these Homo sapiens genes: ADAM10, ADAM17, APH1A, APH1B, DLL1, NCSTN, PSEN1, DLL3, DLL4, PSEN2, PSENEN, LAG3, NCOR2, MAML1, MAML2, MAML3, HES1, HES2, HES5, HEY1, HEY2, JAG1, JAG2, HEYL, NUMB, MSI1, MSI2, DTX1, DTX2, FBXW7, FURIN, LFNG, RFNG, DNM1, DNM2, DNM3, SIAH1, MIB1, MIB2, NEURL2, POFUT1, POFUT2, AP2A2, HES6, ITCH, NEDD4, SPEN

Caption: The Notch pathway in mammals. The pathway is triggered by the Delta-like or Jagged ligands interacting with one or more of the Notch receptors. The pathway is activated by intracellular cleavage of a Notch receptor, releasing the Notch intracellular domain, which translocates to the nucleus where it activates CBF1 (gene symbol, RBPSUH), the primary transcription factor to activate downstream Notch effector pathways (Hes1, 2, 5; Hey1, 2 and L). A variety of transcriptional coactivators and cytoplasmic and nuclear modulators tune the pathway, providing multiple points of control. When Notch signaling is active, differentiation is suppressed. When Notch signaling is turned “off,” differentiation to specific cell fates is allowed to proceed.
Paper: Down-regulation of the Notch Pathway in Human Airway Epithelium in Association with Smoking and Chronic Obstructive Pulmonary Disease. Ann E. Tilley, et al. Am J Respir Crit Care Med. 2009 Mar 15;179(6):457-466. PMC2654975, Figure 1.
Pathway figure: Down-regulation of the Notch Pathway in Human Airway Epithelium in Association with Smoking and Chronic Obstructive Pulmonary Disease
